NUDT16 (Homo sapiens): relations recorded in Comparative Toxicogenomics Database
This database curates links between chemicals and genes. Its gene-to-gene pairs are inferred by rule, often only because both genes are linked to the same chemical, so the cited papers may not show a direct effect.

NUDT16 has its expression controlled by INS [PMID 28628672].
NUDT16 is affected by 2,2',4,4'-Tetrabromodiphenyl ether [PMID 31675489]; 2,3,7,8-tetrachlorodibenzodioxine [PMID 20106945, 21215274]; 2,4-dibromophenyl 2,4,6-tribromophenyl ether [PMID 31675489]; 3,3',5,5'-tetrabromobisphenol A [PMID 31675489]; 3-isobutyl-1-methyl-7H-xanthine [PMID 28628672]; Resveratrol [PMID 19167446]; aflatoxin B1 [PMID 22100608]; all-trans-retinoic acid [PMID 33167477]; aristolochic acid A [PMID 33212167]; benzo[a]pyrene [PMID 32234424]; bisphenol A [PMID 28628672, 31675489, 34186270]; butanal [PMID 26079696]; copper(II) sulfate [PMID 19549813]; coumestrol [PMID 19167446]; cyclosporin A [PMID 20106945, 25562108]; dexamethasone [PMID 28628672]; doxorubicin [PMID 29803840]; hydroquinone [PMID 31256213]; indometacin [PMID 28628672]; ivermectin [PMID 32959892]; methotrexate [PMID 24449571]; paracetamol [PMID 29067470]; sunitinib [PMID 31533062].